MNXR196405: S-adenosyl-L-methionine:8-demethyl-8-(2-methoxy-alpha-L-rhamnosyl)tetracenomycin-C 3'-O-methyltransferase

Reaction: S-adenosyl-L-homocysteine (MNXM1102167) + 8-demethyl-8-(2,3-di-O-methyl-alpha-L-rhamnosyl)-tetracenomycin C (MNXM1368158) + H(+) (MNXM1) = S-adenosyl-L-methionine (MNXM1363767) + 8-demethyl-8-(2-O-methyl-alpha-L-rhamnosyl)-tetracenomycin C (MNXM1368160)
Mass and charge balanced.
Compounds:
- S-adenosyl-L-homocysteine (MNXM1102167; chebi:57856), C14H20N6O5S, charge 0, SMILES NC1=NC=NC2=C1N=CN2[C@@H]1O[C@H](CSCC[C@H]([NH3+])C(=O)[O-])[C@@H](O)[C@H]1O
- 8-demethyl-8-(2,3-di-O-methyl-alpha-L-rhamnosyl)-tetracenomycin C (MNXM1368158; chebi:78286), C30H32O15, charge 0, SMILES COC(=O)C1=C(O[C@@H]2O[C@@H](C)[C@H](O)[C@@H](OC)[C@H]2OC)C=C2C=C3C(=O)[C@@]4(O)[C@H](O)C(OC)=CC(=O)[C@@]4(O)C(=O)C3=C(O)C2=C1C
- H(+) (MNXM1; mnx:PROTON), H, charge 1, SMILES [H+]
- S-adenosyl-L-methionine (MNXM1363767; chebi:59789), C15H23N6O5S, charge 1, SMILES C[S+](CC[C@H]([NH3+])C(=O)[O-])C[C@H]1O[C@@H](N2C=NC3=C2N=CN=C3N)[C@H](O)[C@@H]1O
- 8-demethyl-8-(2-O-methyl-alpha-L-rhamnosyl)-tetracenomycin C (MNXM1368160; chebi:78285), C29H30O15, charge 0, SMILES COC(=O)C1=C(O[C@@H]2O[C@@H](C)[C@H](O)[C@@H](O)[C@H]2OC)C=C2C=C3C(=O)[C@@]4(O)[C@H](O)C(OC)=CC(=O)[C@@]4(O)C(=O)C3=C(O)C2=C1C
EC numbers: 2.1.1.306 (8-demethyl-8-(2-methoxy-alpha-L-rhamnosyl)-tetracenomycin-C 3'-O-methyltransferase)

The same reaction in each source database:
- KEGG R10957 (S-adenosyl-L-methionine:8-demethyl-8-(2-methoxy-alpha-L-rhamnosyl)tetracenomycin-C 3'-O-methyltransferase): S-Adenosyl-L-methionine + 8-Demethyl-8-(2-O-methyl-alpha-L-rhamnosyl)tetracenomycin C <=> S-Adenosyl-L-homocysteine + 8-Demethyl-8-(2,3-di-O-methyl-alpha-L-rhamnosyl)tetracenomycin C
- MetaCyc RXN-15404: S-adenosyl-L-methionine + 8-demethyl-8-(2-O-methyl-alpha-L-rhamnosyl)-tetracenomycin C => 8-demethyl-8-(2,3-O-dimethyl-alpha-L-rhamnosyl)-tetracenomycin C + S-adenosyl-L-homocysteine + H+
- Rhea 41544: 8-demethyl-8-(2-O-methyl-alpha-L-rhamnosyl)-tetracenomycin C + S-adenosyl-L-methionine = 8-demethyl-8-(2,3-di-O-methyl-alpha-L-rhamnosyl)-tetracenomycin C + S-adenosyl-L-homocysteine + H(+)
